SYK
Mus musculus, iPTMnet

Note: the organism is that of the substrates

Substrates (phosphorylation sites) (7):
- Btk (Bruton agammaglobulinemia tyrosine kinase): Y551 (UniProt); PMID 17947660
- Hcls1 (hematopoietic cell specific Lyn substrate 1): Y388 (UniProt); Y405 (UniProt); PMID 19001085
- Pik3ap1 (phosphoinositide-3-kinase adaptor protein 1): Y420 (UniProt); Y445 (UniProt); Y460 (UniProt); PMID 11163197
- Plcg1 (phospholipase C, gamma 1): Y771 (UniProt); PMID 15592455
- Prkca (protein kinase C, alpha): Y658 (UniProt); PMID 12881490
- Prkcb (protein kinase C, beta): Y662 (UniProt); PMID 12881490
- Sh3bp2 (SH3-domain binding protein 2): Y174 (UniProt); Y183 (UniProt); Y446 (UniProt); PMID 12709437
